Heme O biosynthesis in Blochmanniella floridana

Class: Porphyrin-containing compound metabolism

Sub-pathway: heme O from protoheme
Step 1 of 1: Protoheme IX farnesyltransferase, gene cyoE (Bfl241), UniProt Q7VRH6, EC 2.5.1.141
  heme b + (2E,6E)-farnesyl diphosphate + H2O = Fe(II)-heme o + diphosphate [RHEA:28070]
  Location: Cell inner membrane; Multi-pass membrane protein
  Function: Converts heme B (protoheme IX) to heme O by substitution of the vinyl group on carbon 2 of heme B porphyrin ring with a hydroxyethyl farnesyl side group.
  Evidence for the pathway: by sequence model
